MNXR159483: Oxidation of lovastatin to 6-exomethylene-lovastatin in hepatocytes

Reaction: H(+) + lovastatin + O2 + NADPH = NADP(+) + 6'-exomethylene-lovastatin lactone form + 2 H2O
Mass and charge balanced.
Compounds:
- H(+) (MNXM1; mnx:PROTON), H, charge 1, SMILES [H+]
- lovastatin (MNXM60387; chebi:40303), C24H36O5, charge 0, SMILES CC[C@H](C)C(=O)O[C@H]1C[C@@H](C)C=C2C=C[C@H](C)[C@H](CC[C@@H]3C[C@@H](O)CC(=O)O3)[C@H]21
- O2 (MNXM735438; chebi:15379), O2, charge 0, SMILES O=O
- NADPH (MNXM738702; chebi:57783), C21H26N7O17P3, charge -4, SMILES NC(=O)C1=CN([C@@H]2O[C@H](COP(=O)([O-])OP(=O)([O-])OC[C@H]3O[C@@H](N4C=NC5=C4N=CN=C5N)[C@H](OP(=O)([O-])[O-])[C@@H]3O)[C@@H](O)[C@H]2O)C=CC1
- NADP(+) (MNXM5; chebi:58349), C21H25N7O17P3, charge -3, SMILES NC(=O)C1=CC=C[N+]([C@@H]2O[C@H](COP(=O)([O-])OP(=O)([O-])OC[C@H]3O[C@@H](N4C=NC5=C4N=CN=C5N)[C@H](OP(=O)([O-])[O-])[C@@H]3O)[C@@H](O)[C@H]2O)=C1
- 6'-exomethylene-lovastatin lactone form (MNXM744470; biggM:6melvst), C24H34O5, charge 0, SMILES C=C1C=C2C=CC(C)C(CCC3CC(O)CC(=O)O3)C2C(OC(=O)C(C)CC)C1
- H2O (WATER; mnx:WATER), H2O, charge 0, SMILES [H]O[H]

The same reaction in each source database:
- BiGG LVSTOXD6METhep (Oxidation of lovastatin to 6-exomethylene-lovastatin in hepatocytes): 2 H2O H2O + Nicotinamide adenine dinucleotide phosphate + 6'-exomethylene-lovastatin lactone form = H+ + Nicotinamide adenine dinucleotide phosphate - reduced + O2 O2 + Lovastatin lactone form
- VMH LVSTOXD6METhep: O2 + h + Nicotinamide adenine dinucleotide phosphate - reduced + lovastatin lactone form => 2 Water + Nicotinamide adenine dinucleotide phosphate + 6-exomethylene-lovastatin lactone form
